PSMB10
Type: protein
Organism: Homo sapiens
Identifier: P40306
Protein name: Proteasome subunit beta type-10

Curated causal relations that act on it:
carfilzomib (chemical) down-regulates the activity of PSMB10 by chemical inhibition.
  Evidence (PMID 17591945; Homo sapiens, myeloma cell): Carfilzomib is a tetrapeptide epoxyketone related to epoxomicin (Figure 1A), the latter of which shows high specificity in vitro for the ChT-L proteasome activity. To evaluate the proteasomal inhibitory potential of carfilzomib in MM, extracts from ANBL-6 cells were exposed to increasing concentrations of carfilzomib. Extended exposure to carfilzomib for 5 hours saturated the β5 and β5i active sites in a dose-dependent manner and also led to increased binding to the β1, β1i, β2, and β2i subunits, with maximal binding observed at 50 nM.